ethyl (5-(diethylglycyl)-10,11-dihydro-5H-dibenzo(b,f)azepin-3-yl)carbamate
organism not stated, Comparative Toxicogenomics Database, MeSH C000611514

Ethyl (5-(diethylglycyl)-10,11-dihydro-5H-dibenzo(b,f)azepin-3-yl)carbamate results in decreased activity of protein:
- NR1I3 (PMID 31368503)
